Text mining of the figure suggests these Homo sapiens genes: SRC, CTNNB1, CDC42, RAC1, MMP9, MMP2, CDK1, JAK2, EZH2, CDK2, SUZ12, MTOR, CDK6, CDK4, PCNA, EGFR, FOXO4, BAD, BAX
Text mining of the figure suggests these Mus musculus genes: Src, Ctnnb1, Cdc42, Rac1, Mmp9, Mmp2, Cdk1, Jak2, Ezh2, Cdk2, Suz12, Mtor, Cdk6, Cdk4, Pcna, oh, Egfr, Foxo4, Bad, Bax

Caption: Schematic diagram of CD-induced possible molecular mechanisms in different tumor cells. CD could block cell proliferation through inactivation of several oncogenic molecules, including dephosphorylation of epidermal growth factor receptor (EGFR), PI3K, Akt, mammalian target of rapamycin (mTOR), ribosomal protein S6 kinase beta 1 (P70S6K), mitogen-activated protein kinase kinase 1/2 (MEK1/2), extracellular signal regulated kinase 1/2 (ERK1/2), and src. Besides, CD could also arrest cell cycle either at G0/G1 or G2/M phase through inhibition of cyclins and cyclin-dependent kinases (CDKs), as well as induction of the CDK inhibitor, p21, p27, and p53, respectively. In addition, CD could increase sub-G1 population, which indicates DNA fragmentation related to cell apoptosis. CD can trigger cell death via autophagy and/or apoptosis. CD has been shown to be involved with H2A.X phosphorylation as well as cleavage of caspase-3, -8, -9, and poly (ADP-ribose) polymerase-1 (PARP-1) to induce intrinsic and extrinsic apoptosis. Moreover, CD could promote ROS overproduction, which may induce cytochrome c release from the mitochondria outer membrane. The anti-apoptotic proteins that CD could suppress are heat shock protein 70 (HSP70) and B cell lymphoma 2 (Bcl-2). The pro-apoptotic proteins that CD could stimulate are Bad and Bax. Accordingly, CD induces phosphorylation of C-Jun N-terminal kinase (JNK), p38 MAPK, and 5’ AMP-activated protein kinase (AMPK). JNK has been linked to ROS generation, which may cause a positive feedback loop to further activate JNK itself. Activation of p38 MAPK has been demonstrated to reduce Bcl-2 expression and trigger the intrinsic apoptotic pathway. As a tumor suppressor, forkhead box O3 (foxo3a), foxo4 as well as p53 can be up-regulated by CD treatment. The induction of p53 by CD may cause CDK inhibitor p21 to impede cell cycle, or, on the other hand, induce Fas/caspase-8 and initiate extrinsic apoptotic cascade. CD could repress the polycomb repressive comb complex (PRC)2 by modulating enhancer of zeste homolog 2 (EZH2) and suppressor of zeste 12 homolog (Suz12) as well as regulating histone demethylation to induce apoptosis. The inflammatory signalling pathway includes Janus kinase 2 (JAK2) and NF-κB, which could be both inactivated by CD treatment. CD could abrogate hypoxia inducible factor (HIF) 1 and 2 expression. Additionally, the HIF-downstream molecules, such as cMyc, vascular endothelial growth factor (VEGF), and matrix metalloproteinases (MMP2 and MMP9), could all be down-regulated by CD. Moreover, CD can induce cancer cell anoikis by dephosphorylation of the FAK pathway to abolish FAK-associated proteins, including vinculin, paxillin, vimentin, β-catenin, and src kinase. Rac1 and cdc42 protein expression are also down-regulated by CD.
Paper: Phytochemicals from Polyalthia Species: Potential and Implication on Anti-Oxidant, Anti-Inflammatory, Anti-Cancer, and Chemoprevention Activities. Yung-Chia Chen, et al. Molecules. 2021 Sep;26(17):5369. PMC8433920, F5
Pathway figure: Phytochemicals from Polyalthia Species: Potential and Implication on Anti-Oxidant, Anti-Inflammatory, Anti-Cancer, and Chemoprevention Activities
